Pathway figure: Crosstalk between the Hedgehog (Hh) and PI3K pathways in hematological malignancies
Paper: Hedgehog and PI3K/Akt/mTOR Signaling Pathways Involvement in Leukemic Malignancies: Crosstalk and Role in Cell Death. Mariaconcetta Sicurella, et al. Cells. 2025 Feb;14(4). PMC11853774, F1
Text mining of the figure suggests these Homo sapiens genes: SMO, SUFU, GLI1, GSK3B, FLT3, MTOR, FOXC1

Caption: Crosstalk between the Hedgehog (Hh) and PI3K pathways in hematological malignancies. T-ALL: Red lines indicate a direct interaction between the two pathways. Inhibition of phosphorylated Akt downregulates Gli1 via GSK3ß, and dual inhibition of Akt and Gli1 synergistically induces cell death Additionally, FOXC1 and Gli1 form a positive feedback loop, where FOXC1 stabilizes Gli1 while Gli1 upregulates FOXC1 via Akt. CLL: green lines highlight a potential crosstalk between the two pathways. Dual inhibition of Gli1 and PI3K or mTOR leads to enhanced cell death compared to single-agent therapy, suggesting a cooperative effect. AML: yellow lines depict the interplay between the two pathways in AML. Triple inhibition of FLT3, PI3K, and GLI1 synergistically inhibits cell proliferation. Moreover, Gli1 inhibition downregulates Akt, sensitizing AML cells to targeted therapies. These findings suggest that targeting the crosstalk between the Hh and PI3K pathways may offer a promising therapeutic strategy for various hematological malignancies
